A compound

[Properties]
* Formula: C30H26MgN4O4(R1)(R2)

[Reactions]
* this compound + S-Adenosyl-L-methionine <=> Bacteriochlorophyllide c + S-Adenosyl-L-homocysteine (R09063, EC 2.1.1.333)
* this compound + trans,trans-Farnesyl diphosphate <=> Bacteriochlorophyll d + Diphosphate (R09065, EC 2.5.1.-)
* this compound <=> 3-Vinyl bacteriochlorophyllide d + H2O (R11506, EC 4.2.1.169)

[Pathways]
* Porphyrin metabolism (map00860)
* Biosynthesis of secondary metabolites (map01110)

Name of this compound: Bacteriochlorophyllide d
KEGG compound C18160

[Comment]
* Generic compound in reaction hierarchy
* R1 = ethyl or propyl or isobutyl or neopentyl
* R2 = methyl or ethyl

[Cross-references]
* PubChem: 96024376
